fuzi drug herbal
Homo sapiens, Comparative Toxicogenomics Database, MeSH C575009

Fuzi drug herbal affects the expression of mRNA:
- CYP3A4, NR1I2 (PMID 30303438)

Fuzi drug herbal affects the expression of protein:
- CYP3A4, NR1I2 (PMID 30303438)
